Pathway‐extended gene expression signatures integrate novel biomarkers that improve predictions of patient responses to kinase inhibitors
Pathway‐extended gene expression signatures integrate novel biomarkers that improve predictions of patient responses to kinase inhibitors. Ashis J. Bagchee‐Clark, et al. MedComm (2020). 2020 Dec;1(3):311-327. PMC8491218, F3

Connection network for pathway‐extended TKI SVMs. Schematic relationships outlining the pathway connections for the best‐performing PE model for each drug in panels (A) sorafenib, (B) lapatinib, (C) gefitinib, (D) sunitinib, (E) imatinib and (F) erlotinib. All symbols indicated are gene names. The erlotinib model was highly interconnected and is represented as a table. Genes in red are features selected for the final PE‐Sor gene signature, whereas genes coloured green were chosen in a separate PE gene signature with comparable performance. Genes in black were not part of the final signature themselves but correlated with efficacy to the TKI of interest by MFA and expanded the gene pool through biochemical connections they possessed to one‐node or two‐node distant genes

Possible Homo sapiens genes, matched automatically to the figure's text: FURIN, FZD7, PRKD2, GC, GCM1, CXCL2, RUNX1, LIF, PLG, GRM3, IGF1R, BAX, ABCB1, CDK6, IL3, FOXO1, CYP3A4, NRG1, NRG3, ABCC2, GRB7, AXL, BCL2L1, NFKB1, INSR, SNAI1, DDR2, RET, GCG, MYB, TNNI1, PIK3R3, MRGPRF, SLC24A2, PDGFRB, SHH, NTRK3, CDKN1A, CPNE6, SLC4A9, CACNA2D1, CREB1, PRKCB, CSF1, SHC2, EXOSC9, ACTB, PAX4, FYN, FOXL1, PRKCD, ZNF780A, COL17A1, SLC3A2, ELN, COL14A1, TRIM68, NXF1, TPD52, ERBB2, BCL2, AKT2, WASF1, LYN, SOS1, NR4A1, HNF1A, TCF3, LCK, VIM, TSC1, FGB, VEGFC, ENPP2, GZMB, ITGA11, WASF3, EPHA2, E2F1, PTGS2, VAMP2, MMP9, CYP2C9, CYP2C19, SLCO3A1, GNG3, NEK7, FRMD4A, ZEB1, FFAR2, CGB7, RUVBL1, HSD17B2, CYP17A1, LEF1, BAG2, PLAT, RELB, SULT1E1, TP73, HMGA1, AHR, FSHR, FGF10, PALM, PMCH, SLC26A2, UTP20, TGFB3, PAX2, FZD4, BMPR2, FZD10, CCL20, MEIS1, SIAE
